MNXR103609: Glycine N-Acyltransferase

Reaction: 3-methylbut-2-enoyl-CoA + glycine = 3-methylcrotonyl glycine + CoA
Mass and charge balanced.
Compounds:
- 3-methylbut-2-enoyl-CoA (MNXM1363971; chebi:57344), C26H38N7O17P3S, charge -4, SMILES CC(C)=CC(=O)SCCNC(=O)CCNC(=O)[C@H](O)C(C)(C)COP(=O)([O-])OP(=O)([O-])OC[C@H]1O[C@@H](N2C=NC3=C2N=CN=C3N)[C@H](O)[C@@H]1OP(=O)([O-])[O-]
- glycine (MNXM29; chebi:57305), C2H5NO2, charge 0, SMILES [NH3+]CC(=O)[O-]
- 3-methylcrotonyl glycine (MNXM36641; chebi:68499), C7H11NO3, charge 0, SMILES CC(C)=CC(=O)NCC(=O)O
- CoA (MNXM727276; chebi:57287), C21H32N7O16P3S, charge -4, SMILES CC(C)(COP(=O)([O-])OP(=O)([O-])OC[C@H]1O[C@@H](N2C=NC3=C2N=CN=C3N)[C@H](O)[C@@H]1OP(=O)([O-])[O-])[C@@H](O)C(=O)NCCC(=O)NCCS

The same reaction in each source database:
- BiGG RE2111M (Glycine N-Acyltransferase): Coenzyme A + H+ + 3-methylcrotonoylglycine = Glycine + 3-Methylbut-2-enoyl-CoA
- VMH RE2111M: 3-methylbut-2-enoyl-CoA(4-) + Glycine => h + Coenzyme A + 3-methylcrotonoylglycine
